hsa-miR-1271-3p
Organism: Homo sapiens
Identifier: MIMAT0022712

Regulation collected from pathway and interaction resources:
HIF1A (Hypoxia-inducible factor 1-alpha) induces transcription of hsa-miR-1271-3p [TransmiR; PMID 27783707]